PD-L1 expression through NFKB
Regulation of PD-L1 Expression by NF-κB in Cancer. Fabrizio Antonangeli, et al. Front Immunol. 2020;11:584626. PMC7724774, F1

Mechanisms of PD-L1 expression through NF-κB. (A) Oncogene-related mechanisms. MUC1 and EGFR up-regulate PD-L1 expression by activating NF-κB pathway. These pathways are intertwined with EMT. HPV modulates PD-L1 expression triggering STING that in turn activates NF-κB. (B) Inflammatory cytokine-related mechanisms. Tumor-infiltrating immune cells can produce several cytokines regulating PD-L1 expression. Two well-known cytokines acting via NF-κB pathway are TNFα produced by TAMs and IFN-γ produced by tumor infiltrating T and NK cells. (C) Drug- and stress-related mechanisms. Different drugs act on NF-κB transcriptional activity (e.g., Palblociclib). Stress response to UVR activates NF-κB, thus mediating PD-L1 up-regulation. Blue arrows indicate activation of NF-kB pathway; black arrows indicate NF-κB-mediated PD-L1 up-regulation; red T-arrows indicate negative regulation. EGFR, Epidermal Growth Factor Receptor; EMT, Epithelial-Mesenchymal Transition; HPV, Human Papilloma Virus; IFN, Interferon; JAK, Janus Kinase; MUC1, Mucin 1; NK, Natural Killer; PD-L1, Programmed Cell Death Protein 1 Ligand; RB, Retinoblastoma; STAT, Signal Transducer and Activator of Transcription; STING, Stimulator of Interferon Genes; TAMs, Tumor Associated Macrophages; TNF, Tumor Necrosis Factor; UVR, ultraviolet radiation.

Text mining of the figure suggests these Homo sapiens genes: MUC1, EGFR, IFNR
Text mining of the figure suggests these Mus musculus genes: Muc1, Egfr, tor
